Organism: Homo sapiens
Source: CORUM
Cell line: HeLa cells
Purification: affinity chromatography technology
Reference: PMID 16622420

Subunits (11):
- CENPH (centromere protein H): Centromere protein H
- CENPI (centromere protein I): Centromere protein I
- CENPK (centromere protein K): Centromere protein K
- CENPL (centromere protein L): Centromere protein L
- CENPM (centromere protein M): Centromere protein M
- CENPN (centromere protein N): Centromere protein N
- CENPO (centromere protein O): Centromere protein O
- CENPP (centromere protein P): Centromere protein P
- CENPQ (centromere protein Q): Centromere protein Q
- CENPU (centromere protein U): Centromere protein U
- ITGB3BP (integrin subunit beta 3 binding protein): Centromere protein R

Complex: CENP-H-I complex
The CENP-H-I complex is required for the incorporation of newly synthesized CENP-A into centromeres.CENP-L and CENP-M were only isolated in chicken cells, although both proteins were identified in proteomic analysis of human CENP-A nucleosomes, suggesting that they function at human centromeres.
Functions: nucleosome assembly; cell cycle; chromosome segregation; chromosome organization; kinetochore assembly
